# SALL1 (spalt like transcription factor 1)

Organism: Homo sapiens
Source: CollecTRI
Content: signed transcription factor to target gene interactions collected from curated and text-mined resources

Activated targets (2):
- POU5F1 (POU class 5 homeobox 1): Pavlidis2021; PMID 16980957
- VEGFA (vascular endothelial growth factor A): ExTRI, GEREDB; PMID 19942929

Targets with no sign in the literature, counted as activated by default (5):
- SALL1 (spalt like transcription factor 1): ExTRI; PMID 16670092, 19942929
- FGF2 (fibroblast growth factor 2): ExTRI; PMID 19942929
- FOXN1 (forkhead box N1): ExTRI; PMID 16707490
- DKK1 (dickkopf Wnt signaling pathway inhibitor 1): ExTRI; PMID 21062744
- PER1 (period circadian regulator 1): ExTRI; PMID 17327493
